Automatic matches of the figure's words to Homo sapiens gene names (unchecked): ACTG2, PRKCZ, CREB1, MAPK1, MAPK3, CREB3L1, CREB5, ACTC1, PRKCQ, RPS6KA6, ACTA1, ACTA2, ACTB, CREB3L3, PRKD3, PRKCA, PRKCB, PRKCD, PRKCE, PRKCG, PRKCH, PRKCI, MRPL49, ATF2, CREM, ARAF, RAF1, ACTG1, CREB3L2, CREB3, NGF, ATF1, MAP2K1, MAP2K2, CREB3L4, RPS6KA2, RPS6KA4, RPS6KA1, BRAF, RPS6KA3, RPS6KA5

Caption: The PMA signal transduction pathway leading to NGF upregulation. PMA stimulation of PKC leads to the activation of the MAPK signaling proteins Raf, MEK, and ERK. The MAPK proteins induce NGF expression via the signal transduction factor CREB. The protein p90RSK acts as a regulator of NGF secretion, but appears to play no role in NGF transcription. The involvement of proteins shaded red were all directly validated in this investigation.
Paper: Induction of nerve growth factor by phorbol 12-myristate 13-acetate is dependent upon the mitogen activated protein kinase pathway. Justin B. Davis, et al. Heliyon. 2018 May;4(5):e00617. PMC5986306, F11
Pathway figure: PMA signal transduction pathway leading to NGF upregulation
